Pathway: LPS lipid A biosynthesis
Organism: Escherichia coli O127:H6 (strain E2348/69 / EPEC)

Class: Bacterial outer membrane biogenesis

Member: Bifunctional protein GlmU, gene glmU (E2348C_4040), UniProt B7UMJ5, EC 2.7.7.23, 2.3.1.157
  alpha-D-glucosamine 1-phosphate + acetyl-CoA = N-acetyl-alpha-D-glucosamine 1-phosphate + CoA + H(+) [RHEA:13725]
  N-acetyl-alpha-D-glucosamine 1-phosphate + UTP + H(+) = UDP-N-acetyl-alpha-D-glucosamine + diphosphate [RHEA:13509]
  Cofactors: Mg(2+)
  Location: Cytoplasm
  Evidence for the pathway: by sequence model
